Reaction: H2O + Complement component C2 <-> Complement component C2a + Complement component C2b (SABIO-RK)

Homo sapiens: Serine endopeptidases (EC 3.4.21).
  Complement component C2 + H2O => Complement component C2a + Complement component C2b; rate law Michaelis-Menten; recombinant; pH 7.4, 37 °C; Km(Complement component C2) 4.8e-06 ± 4.3e-06 M, kcat/Km(Complement component C2) 3e+04 ± 1.2e+04 M^-1 s^-1, kcat 0.1 ± 0.07 s^-1
  H2O + Complement component C2 => Complement component C2a + Complement component C2b; rate law Michaelis-Menten; recombinant; pH 7.4, 37 °C; Km(Complement component C2) 4e-06 ± 1.7e-06 M, kcat/Km(Complement component C2) 5e+05 ± 9000 M^-1 s^-1, kcat 1.9 ± 0.8 s^-1
  Complement component C2 + H2O => Complement component C2b + Complement component C2a; rate law Michaelis-Menten; recombinant; pH 7.4, 37 °C; kcat 3 ± 2.2 s^-1, kcat/Km(Complement component C2) 1.3e+06 ± 2e+05 M^-1 s^-1, Km(Complement component C2) 2.7e-06 ± 2e-06 M
Homo sapiens: Serine endopeptidases (EC 3.4.21), MASP2 (O00187), C2 (P06681). Source: Natural substrates and inhibitors of mannan-binding lectin-associated serine protease-1 and -2: a study on recombinant catalytic fragments (PMID 12538697).
  Complement component C2 + H2O => Complement component C2a + Complement component C2b; rate law Michaelis-Menten; recombinant; pH 7.4, 37 °C; Km(Complement component C2) 3.2e-06 ± 2.8e-06 M, kcat/Km(Complement component C2) 2.5e+06 ± 1.3e+06 M^-1 s^-1, kcat 3.9 ± 3 s^-1
Homo sapiens: mannan-binding lectin-associated serine protease-2 (EC 3.4.21.104), C2 (P06681), MASP2 (O00187). Source: Substrate specificities of recombinant mannan-binding lectin-associated serine proteases-1 and -2 (PMID 11527969).
  Complement component C2 + Complement component C2 + H2O => Complement component C2a + Complement component C2b; tissue plasma; rate law Michaelis-Menten; recombinant; pH 7.4, 37 °C; kcat 4.9 ± 1.2 s^-1, concentration(Complement component C2) 1e-06 to 4e-06 M, kcat/Km(Complement component C2) 7.5e+05 M^-1 s^-1, concentration(unknown compound) 2e-09 M, Km(Complement component C2) 6.5e-06 ± 1.5e-06 M
  H2O + Complement component C2 + Complement component C2 => Complement component C2b + Complement component C2a; tissue plasma; rate law Michaelis-Menten; recombinant; pH 7.4, 37 °C; kcat 7.4 ± 1.8 s^-1, concentration(Complement component C2) 1e-06 to 4e-06 M, Km(Complement component C2) 6.6e-06 ± 1.5e-06 M, concentration(unknown compound) 2e-09 M, kcat/Km(Complement component C2) 1.12e+06 M^-1 s^-1
Homo sapiens: complement subcomponent C_overbar_1s_ (EC 3.4.21.42), C2 (P06681), C1S (P09871). Source: Substrate specificities of recombinant mannan-binding lectin-associated serine proteases-1 and -2 (PMID 11527969).
  H2O + Complement component C2 + Complement component C2 => Complement component C2a + Complement component C2b; tissue plasma; rate law Michaelis-Menten; pH 7.4, 37 °C; Km(Complement component C2) 1.23e-05 ± 3e-06 M, kcat/Km(Complement component C2) 4.3e+05 M^-1 s^-1, concentration(Complement component C2) 1e-06 to 4e-06 M, kcat 5.3 ± 1.3 s^-1, concentration(unknown compound) 2e-09 M
Rattus norvegicus: Serine endopeptidases (EC 3.4.21), Masp1 (Q8CHN8), C2 (Q6MG73). Source: Two mechanisms for mannose-binding protein modulation of the activity of its associated serine proteases (PMID 15060079).
  Complement component C2 + H2O => Complement component C2b + Complement component C2a; tissue liver; kcat/Km(Complement component C2) 3.4e+05 ± 1.2e+05 M^-1 s^-1, concentration(Complement component C2) 3e-07 to 1.5e-05 M, Km(Complement component C2) 1.3e-05 ± 3e-06 M, kcat 3.9 ± 0.5 s^-1
Rattus norvegicus: mannan-binding lectin-associated serine protease-2 (EC 3.4.21.104), Masp2 (Q9JJS8), C2 (Q6MG73). Source: Two mechanisms for mannose-binding protein modulation of the activity of its associated serine proteases (PMID 15060079).
  Complement component C2 + H2O => Complement component C2b + Complement component C2a; tissue liver; Km(Complement component C2) 4.5e-06 ± 1e-07 M, kcat 5.6 ± 1.8 s^-1, kcat/Km(Complement component C2) 1.3e+06 ± 4e+05 M^-1 s^-1, concentration(Enzyme) 1e-09 M, concentration(Complement component C2) 3e-07 to 9e-06 M